farnesal:NAD+ oxidoreductase
KEGG reaction R08146

[Equation]
2-trans,6-trans-Farnesal + NAD+ + H2O <=> Farnesoic acid + NADH + H+

[Compounds]
* H2O (C00001, H2O)
* NAD+ (C00003, C21H28N7O14P2)
* NADH (C00004, C21H29N7O14P2)
* H+ (C00080, H)
* 2-trans,6-trans-Farnesal (C03461, C15H24O)
* Farnesoic acid (C16502, C15H24O2)

[Substrate-product pairs]
* 2-trans,6-trans-Farnesal / Farnesoic acid (RC00218)

[Pathways]
* Insect hormone biosynthesis (map00981)
* Metabolic pathways (map01100)

[Modules]
* Juvenile hormone biosynthesis, insects, farnesyl-PP => juvenile hormone III (M01047)

[Enzymes]
* aldehyde dehydrogenase (NAD+) (EC 1.2.1.3)

[Orthologs]
* aldehyde dehydrogenase (NAD+) (ALDH, K00128): human ALDH2, ALDH1B1, ALDH3A2; budding yeast ALD5, HFD1, ALD3, ALD2, ALD4, ALD6; Arabidopsis ALDH2B7, ALDH3H1, ALDH2B4, ALDH22A1, ALDH3I1, ALDH3F1

[Comment]
* farnesal dehydrogenase

[Cross-references]
* RHEA: 24219
